hypothetical protein (PA2179)

Organism: Pseudomonas aeruginosa PAO1
Location: Unknown
General function: methylation
Specific function: methyltransferase activity, nucleic acid binding